Pathway figure: Metabolism on Macrophage Polarization Under Different Disease Backgrounds
Paper: Effects of Metabolism on Macrophage Polarization Under Different Disease Backgrounds. Jia-Xue Sun, et al. Front Immunol. 2022;13:880286. PMC9331907, F3
Automatic matches of the figure's words to Homo sapiens gene names (unchecked): G6PD, FAS, IL1B
Automatic matches of the figure's words to Mus musculus gene names (unchecked): Hk, pk, Fas

Caption: The main metabolic pathways in macrophages. In the cytosol, glucose is converted into L-lactate by glycolysis, in which HK, PFK1 and PK are key enzymes. In the progress of glycolysis, glucose-6-P can be shunted to PPP pathway sustaining pentose phosphates and NADPH production. Pentose phosphates are used for the synthesis of amnio acid and nucleotide, while NADPH contributes to the production of ROS and NO. Pyruvate is induced to lactate in hypoxic conditions, whereas decarboxylated into acetyl-CoA within the mitochondria in normoxic conditions. Here, acetyl-CoA enters into the TCA cycle, providing reducing agents to the ETC through OXPHOS to generate energy. Citrate, a metabolite in TCA, participates in fatty acid synthesis when exported to the cytoplasm. Acetyl-CoA produced from FAS can be transferred into mitochondria and take part in the FAO. In M1 macrophages, two breakpoints cause the production of itaconate and the accumulation of succinate that induces HIF-1α mediated upregulation of glycolysis and IL-1β production.What’s more, the production of NO inhibits ETC. M2 macrophages can obtain enough ATP from OXPHOS through the TCA cycle. As for energy gain, FAO is essential. HK, hexokinase; Glucose 6-P, glucose 6-phosphate; Fructose 6-P, fructose 6-phosphate; PFK1, 6-phosphofructokinase 1; PK, pyruvate kinase; PPP, pentose phosphate pathway; G6PD, glucose 6-phosphate dehydrogenase; iNOS, inducible nitric oxide synthase; NO, nitric oxide; ETC, electron transport chain; TCA, tricarboxylic acid; OXPHOS, oxidative phosphorylation; IDH, isocitrate dehydrogenase; NADPH, nicotinamide-adenine dinucleotide phosphate; SDH, succinate dehydrogenase; FAS, fatty acid synthesis; FAO, fatty acid oxidation; Acetyl-CoA, acetyl-Coenzyme A; IL-1β, interleukin-1β; HIF-1α, hypoxia inducible factor 1α.
